EC 1.1.1.1: alcohol dehydrogenase (BRENDA) (part 12 of 39)

Substrates and products (continued):
- phenylacetaldehyde + NADH <=> phenylethanol + NAD+; Rhodococcus ruber, Rhodococcus ruber 219, Rhodococcus ruber DSM 44514 [Giersberg 2012]
- phenylalaninol + NAD+ -> ? + NADH; Homo sapiens [Wagner 1984]
- phenylethanol + NAD+ -> phenylacetaldehyde + NADH (R-(+)-phenylethanol and S-(-)-phenylethanol); Scaptodrosophila lebanonensis [Winberg 1986]
- phenylethanol + NAD+ -> phenylacetaldehyde + NADH + H+ (15% of activity with N-benzyl-3-pyrrolidinol); Devosia riboflavina [Kizaki 2008]
- phenylglyoxylic acid + NADH + H+ -> hydroxy(phenyl)acetic acid + NAD+ (enzyme covalently immobilized to magnetic Fe3O4 nanoparticles via glutaraldehyde retains 48.77% activity of its original activity); Saccharomyces cerevisiae [Li 2008]
- phytol + NAD+ -> phytenal + NADH + H+; Rattus norvegicus [Muralidharan 1986]
- polyoxyethylene 8 decyl ether + NAD+ -> ? + NADH (12% activity compared to benzyl alcohol); Pseudomonas putida [Tasaki 2006]
- primary or secondary alcohol + NAD+ <=> aldehyde or ketone + NADH; Pseudomonas aeruginosa, Pseudomonas aeruginosa PaADH [Levin 2004]
- prop-2-en-1-ol + NAD+ -> ? + NADH (140.6% of the activity with ethanol); Camellia sinensis [Hatanaka 1972]
- prop-2-en-1-ol + NAD+ -> prop-2-enal + NADH + H+ (product: 85% of the activity with butan-2-ol); Geobacillus stearothermophilus [Guagliardi 1996]
- propan-1,2-diol + NAD+ -> ? + NADH; Chlamydomonas moewusii, Megalodesulfovibrio gigas [Grondal 1983, Hensgens 1993]
- propan-1-ol + acycloNAD+ -> propanal + acycloNADH + H+ (acycloNAD+ i.e. NAD+-analogue, where the nicotinamide ribosyl moiety has been replaced by the nicotinamide (2-hydroxyethoxy)methyl moiety); Equus caballus [Malver 2014]
- propan-1-ol + NAD+ -> propanal + NADH + H+; Sulfurisphaera tokodaii, Sulfurisphaera tokodaii DSM 16993 [Kontani 2014]
- propan-1-ol + NAD+ -> propanal + NADH + H+ (64.3% of the activity with butan-1-ol); Kangiella koreensis [Hong 2015]
- propan-1-ol + NAD+ -> propanal + NADH + H+ (89.3% of the activity with ethanol); Arabidopsis thaliana [Cheng 2013]
- propan-1-ol + NAD+ <=> propanal + NADH + H+ (55% of the activity with butan-1-ol); Mycobacterium sp. [Takeda 2014]
- propan-1-ol + NAD+ <=> propanal + NADH + H+ (product: 68% of the activity with butan-2-ol); Geobacillus stearothermophilus [Guagliardi 1996]
- propan-2-ol + NAD+ -> acetone + NADH; Homo sapiens, Drosophila melanogaster, Oryctolagus cuniculus, Scaptodrosophila lebanonensis, Drosophila virilis, Drosophila simulans, Saccharolobus solfataricus, Zymomonas mobilis, Aspergillus nidulans, Sporotrichum pulverulentum, Meyerozyma guilliermondii, Meyerozyma guilliermondii B10-05, Saccharomyces cerevisiae, Equus caballus, Zea mays [Ditlow 1984, Winberg 1994, Hoshino 1985, Winberg 1986, Juan 1981, Lee 1982, Rella 1987, Kinoshita 1985, Creaser 1985, Rudge 1986, Indrati 1992, Dickinson 1973, Weinhold 1995, Osterman 1993]
- propan-2-ol + NAD+ -> acetone + NADH (3% of the activity with ethanol); Megalodesulfovibrio gigas [Hensgens 1993]
- propan-2-ol + NAD+ -> acetone + NADH (no activity); Saccharomyces cerevisiae [Drewke 1988]
- propan-2-ol + NAD+ -> acetone + NADH (very low activity); Zymomonas mobilis [Wills 1981]
- propan-2-ol + NAD+ -> acetone + NADH + H+ (product: 79% of the activity with butan-2-ol); Geobacillus stearothermophilus [Guagliardi 1996]
- propan-2-ol + NAD+ -> acetone + NADH + H+ (product: synthesis of [4R-(2)H]NADH with high yield by enzymatic oxidation of 2-propanol-d(8)); Geobacillus stearothermophilus [Pennacchio 2010b]
- propan-2-ol + NAD+ <=> acetone + NADH + H+ (65% of the activity with butan-1-ol); Mycobacterium sp. [Takeda 2014]
- propan-2-ol + NAD+ <=> acetone + NADH + H+ (product: 6% activity compared to cyclohexanone); Thermus sp. [Hoellrigl 2008]
- propanal + NADH + H+ -> propanol + NAD+; Saccharomyces cerevisiae [Wang 2017]
- propanal + NADH + H+ <=> propan-1-ol + NAD+ (product: 38% of the activity with butan-2-ol); Geobacillus stearothermophilus [Guagliardi 1996]
- propanol + NAD+ -> propionaldehyde + NADH + H+; Homo sapiens, Oryctolagus cuniculus, Oncorhynchus mykiss, Scaptodrosophila lebanonensis, Drosophila melanogaster, Saccharolobus solfataricus, Zymomonas mobilis, Glycine max, Zea mays, Triticum turgidum, Triticum monococcum, Euglena longa, Sporotrichum pulverulentum, Meyerozyma guilliermondii, Meyerozyma guilliermondii B10-05, Saccharomyces cerevisiae, Megalodesulfovibrio gigas [Burnell 1989, Hoshino 1985, Kedishvili 1995, Bauermeister 1978, Winberg 1986, Lee 1982, Rella 1987, Wills 1981, Kinoshita 1985, Tihanyi 1989, Lai 1982, Langston 1980, Langston 1979, Morosoli 1974, Rudge 1986, Indrati 1992, Drewke 1988, Dickinson 1973, Yin 1990, Osterman 1993, Hensgens 1993]
- propionaldehyde + NADH + H+ -> ? (activity is 1.1fold higher than with N-benzyl-3-pyrrolidinone); Magnusiomyces capitatus [Yamada-Onodera 2007]
- propionaldehyde + NADH + H+ <=> 1-propanol + NAD+; [Candida] maris [Kawano 2011]
- propionaldehyde + NADH -> propanol + NAD+; Equus caballus, Zymomonas mobilis, Megalodesulfovibrio gigas [Ryzewski 1977, Kinoshita 1985, Hensgens 1993]
- propionaldehyde + NADH -> propanol + NAD+ (94% of the activity with acetaldehyde); Petroselinum crispum [Liang 1990]
- propiophenone + NADH + H+ -> 1-phenylpropan-1-ol + NAD+ (27% of activity with N-benzyl-3-pyrrolidinone); Devosia riboflavina [Kizaki 2008]
- pyridine 2-aldehyde + NADH + H+ <=> ? + NAD+; [Candida] maris [Kawano 2011]
- pyridine 3-aldehyde + NADH + H+ <=> ? + NAD+; [Candida] maris [Kawano 2011]
- pyridine 4-aldehyde + NADH + H+ <=> ? + NAD+; [Candida] maris [Kawano 2011]
- pyridine-3-aldehyde + NADH + H+ -> pyridin-3-yl ethanol + NAD+ (82% of activity with N-benzyl-3-pyrrolidinone); Devosia riboflavina [Kizaki 2008]
- pyridine-4-aldehyde + NADH + H+ -> pyridin-4-yl methanol + NAD+ (4.4fold higher activity compared to activity with N-benzyl-3-pyrrolidinone); Devosia riboflavina [Kizaki 2008]
- pyruvaldehyde + NADH + H+ -> lactaldehyde + NAD+ (81% of the activity with acetoin); Pyrococcus furiosus [Machielsen 2006]
- R-(+)-1-phenylethanol + NAD+ -> 1-phenylethanone + NADH; Scaptodrosophila lebanonensis [Winberg 1986]
- R-(+)-cis-verbenol + NAD+ -> ? + NADH; Scaptodrosophila lebanonensis [Winberg 1986]
- R-(+)-trans-bicyclo(2.2.1)-heptanol + NAD+ -> R-(+)-trans-bicyclo(2.2.1)-heptanal + NADH (R-(+)-trans-bicyclo(2.2.1)-heptanol and S-(-)-trans-bicyclo(2.2.1)-heptanol); Scaptodrosophila lebanonensis [Winberg 1986]
- rac-3-methylcyclohexanone + NADH + H+ -> (1S,3S)-3-methylcyclohexanol + NAD+; Thermus sp. [Hoellrigl 2007]
- retinal + NADH + H+ <=> retinol + NAD+ (substrate of isozyme ADH4); Homo sapiens [Jelski 2008c]
- retinol + NAD+ -> retinal + NADH; Homo sapiens [Stroemberg 2002]
- S-(-)-1-phenylethanol + NAD+ -> 1-phenylethanone + NADH; Scaptodrosophila lebanonensis [Winberg 1986]
- S-(-)-cis-bicyclo(2.2.1)-heptanol + NAD+ -> S-(-)-cis-bicyclo(2.2.1)-heptanal + NADH; Scaptodrosophila lebanonensis [Winberg 1986]
- S-(-)-trans-bicyclo(2.2.1)-heptanol + NAD+ <=> S-(-)-cis-bicyclo(2.2.1)-heptanal + NADH + H+ (1054% activity compared to ethanol); Scaptodrosophila lebanonensis [Winberg 1986]
- secondary alcohol + NAD+ -> aldehyde + NADH; Geobacillus stearothermophilus [Shim 2003]
- sinapaldehyde + NADH + H+ <=> sinapyl alcohol + NAD+ (preferred substrates); Synechocystis sp. PCC 6803 [Haghighi 2020]
- tert-butanol + NAD+ -> butyraldehyde + NADH + H+; Geobacillus stearothermophilus [Guo 2019]
- tert-butyl 3-oxobutanoate + NADH + H+ -> tert butyl 3-hydroxybutanoate + NAD+ (568% of the activity with phenyl trifluoromethyl ketone); Leifsonia sp. [Inoue 2005]
- tert-butyl acetoacetate + NADH + H+ -> ?; Aeropyrum pernix [Hirakawa 2004]
- tetracosanol + NAD+ -> ? + NADH + H+ (immobilized HLAD shows about 55% reaction rate and free HLAD shows about 15% reaction rate with tetracosanol compared to ethanol at pH 8.8 and 30°C); Equus caballus [Cea 2009]
- tetracosanol-1-ol + NAD+ <=> tetracosanal + NADH + H+; Geobacillus thermodenitrificans [Liu 2009]
- tetradecan-1-ol + NAD+ <=> tetradecanal + NADH + H+; Geobacillus thermodenitrificans [Liu 2009]
- tetrahydro-4H-pyran-4-one + NADH + H+ -> ? + NAD+ (10% activity compared to cyclohexanone); Thermus sp. [Hoellrigl 2008]
- tetralin-1-ol + NAD+ -> 3,4-dihydronaphthalen-1(2H)-one + NADH + H+ (51% of the activity compared to isoborneol); Sulfolobus acidocaldarius [Pennacchio 2013a]
- trans-4-(N,N-dimethylamino)-cinnamaldehyde + NADH -> trans-4-(N,N-dimethylamino)-cinnamyl alcohol + NAD+; Homo sapiens [Schneider-Bernloehr 1988]
- trans-4-methylcyclohexanol + NAD+ -> 4-methylcyclohexanone + NADH; Scaptodrosophila lebanonensis [Winberg 1986]
- trans-cinnamaldehyde + NADH + H+ -> cinnamyl alcohol + NAD+ (% of the activity with phenyl trifluoromethyl ketone); Leifsonia sp. [Inoue 2005]
- trans-cinnamaldehyde + NADH + H+ <=> cinnamyl alcohol + NAD+; Saccharolobus solfataricus [Pennacchio 2009]
- trans-cinnamyl alcohol + NAD+ -> (2E)-3-phenylprop-2-enal + NADH + H+ (activity is 3.9fold higher than with (S)-(-)-1-phenylethanol); Thermus thermophilus [Pennacchio 2008]
- triacontan-1-ol + NAD+ <=> triacontanal + NADH + H+; Geobacillus thermodenitrificans [Liu 2009]
- Tris + NAD+ <=> ? + NADH; Saccharomyces cerevisiae [Leskovac 2002]
- Triton X-100 + NAD+ -> ? + NADH (7% activity compared to benzyl alcohol); Pseudomonas putida [Tasaki 2006]
- Triton X-114 + NAD+ -> ? + NADH (3% activity compared to benzyl alcohol); Pseudomonas putida [Tasaki 2006]
- Triton X-165 + NAD+ -> ? + NADH (24% activity compared to benzyl alcohol); Pseudomonas putida [Tasaki 2006]
- Triton X-35 + NAD+ -> ? + NADH (43% activity compared to benzyl alcohol); Pseudomonas putida [Tasaki 2006]
- Triton X-405 + NAD+ -> ? + NADH (19% activity compared to benzyl alcohol); Pseudomonas putida [Tasaki 2006]
- Triton X-45 + NAD+ -> ? + NADH (7% activity compared to benzyl alcohol); Pseudomonas putida [Tasaki 2006]
- tryptophol + NAD+ -> ? + NADH; Homo sapiens [Ditlow 1984]
- ubiquinone + NADH + H+ -> ubiquinol + NAD+; Saccharomyces cerevisiae, Saccharomyces cerevisiae ATCC 204508 [Kamenskikh 2018]
- valeraldehyde + NADH <=> 1-pentanol + NAD+; Rhodococcus ruber, Rhodococcus ruber 219, Rhodococcus ruber DSM 44514 [Giersberg 2012]
- vanillyl alcohol + NAD+ -> vanillin + NADH; Homo sapiens [Ditlow 1984, Wagner 1984]

Cofactors:
- LC-MS/MS analysis shows that Cys47 and Cys243 can make a stable disulfide bond with glutathione, suggesting redox sensitivity of these residues. Binding of ADH with its cofactors may limit availability of Cys residues to redox modifications; Arabidopsis thaliana [Dumont 2018]
- NADP+ shows less than 0.1% of the activity with NAD+; Brevibacterium sp. [Hirano 2005]
- cofactor docking to the enzyme. The affinity for NADH coenzyme attachment is higher than the values provided for NADPH; Synechocystis sp. PCC 6803 [Haghighi 2020]
- crystallographic study of the coenzyme binding mode; Scaptodrosophila lebanonensis [Benach 1999]
- in presence of propan-2-ol at 10% v/v, reduction of fluorinated ketones is catalyzed without addition of NADH; Rhodococcus ruber [Borzecka 2013]
- kinetic study on the binding of monomeric and polymeric derivatives of NAD+; Saccharomyces cerevisiae [Yamazaki 1984]
- kinetics of native and modified enzyme with coenzyme analogues; Equus caballus [Plapp 1986]
- no activity with NAD(H); Yokenella sp. [Ying 2014]
- no activity with NADP+; Pyrobaculum calidifontis [Ashraf 2017a]
- no activity with NADPH; Saccharomyces cerevisiae [Wang 2017]
- no enzyme activities are detected when NAD+ or NADP+ are used as the cofactor; Saccharomyces cerevisiae [Ouyang 2021]
- the activity with NADPH is only 4% compared to that achieved with NADH; Acetobacter aceti [Shah 2018]
- the apoenzyme has an open conformation where the cleft between the coenzyme and catalytic domains allows coenzyme to bind. This structure is similar to those of the apoenzyme forms determined by X-ray crystallography (PDB ID 4W6Z). The complex made with NADH also has an open conformation and the inverted zinc coordination, and NADH is bound to the coenzyme binding domain in a position similar to that found for NAD+ in the B chain subunit in the X-ray structure (PDB ID 5ENV). In contrast, the structure for the sample of the enzyme made with NADH and pyrazole has the closed conformation with NADH bound in the active site and the classical coordination of the zinc with a water; Saccharomyces pastorianus [Guntupalli 2021]
- the enzyme prefers NAD(H) over NADP(H) as a cofactor; Carboxydothermus hydrogenoformans [Zhou 2013]
- the purified ADHES77 prefers to use NAD+ as an electron acceptor as compared to NADP+. In the specific activity of ethanol dehydrogenase, the catalytic efficiency for NAD+ is about 56.7fold greater than for NADP+. Similarly, in the catalytic reduction of acetaldehyde, the ADHES77 preferentially utilizes NADH as an electron donor, exhibiting approximately 12.5fold higher activity, than for NADPH. The results suggest that the ADHES77 prefers to use NAD(H) as redox partners as compared to NADP(H); Citrobacter sp. S-77 [Tsuji 2016b]
- 3-benzoylpyridine-adenine dinucleotide (can be used as coenzyme); Equus caballus [Samama 1986]
- acycloNAD+ (NAD+-analogue, where the nicotinamide ribosyl moiety has been replaced by the nicotinamide (2-hydroxyethoxy)methyl moiety. The chemical properties are comparable to those of beta-NAD+ with a redox potential of -324 mV and a 341 nm lambdamax for the reduced form. The stereochemistry of the hydride transfer in the oxidation of n-butanol is identical to that for the reaction with beta-NAD+. There is no detectable reduction of acycloNAD+ by secondary alcohols although these alcohols serve as competitive inhibitors. AcycloNAD+ converts horse liver ADH from a broad spectrum alcohol dehydrogenase, capable of utilizing either primary or secondary alcohols, into an exclusively primary alcohol dehydrogenase); Equus caballus [Malver 2014]
- glutathione (dependent on); Bacillus subtilis [Ashraf 2017b]

References:
[Ditlow 1984] Ditlow, C.C.; Holmquist, B.; Morelock, M.M.; Vallee, B.L. Physical and enzymatic properties of a class II alcohol dehydrogenase isozyme of human liver: pi-ADH (1984), Biochemistry, 23, 6363-6368.
[Wagner 1984] Wagner, F.W.; Pares, X.; Holmquist, B.; Vallee, B.L. Physical and enzymatic properties of a class III isozyme of human liver alcohol dehydrogenase: chi-ADH (1984), Biochemistry, 23, 2193-2199.
[Schneider-Bernloehr 1988] Schneider-Bernloehr, H.; Formicka-Kozlowska, G.; Buehler, R.; Wartburg, J.P.; Zeppezauer, M. Active-site-specific zinc-depleted and reconstituted cobalt(II) human-liver alcohol dehydrogenase. Preparation, characterization and complexation with NADH and trans-4-(N,N-dimethylamino)-cinnamaldehyde (1988), Eur. J. Biochem., 173, 275-280.
[Burnell 1989] Burnell, J.C.; Li, T.K.; Bosron, W.F. Purification and steady-state kinetic characterization of human liver beta 3 beta 3 alcohol dehydrogenase (1989), Biochemistry, 28, 6810-6815.
[Samama 1986] Samama, J.P.; Hirsch, D.; Goulas, P.; Biellmann, J.F. Dependence of the substrate specificity and kinetic mechanism of horse-liver alcohol dehydrogenase on the size of the C-3 pyridinium substituent. 3-Benzoylpyridine-adenine dinucleotide (1986), Eur. J. Biochem., 159, 375-380.
[Benach 1999] Benach, J.; Atrian, S.; Gonzalez-Duarte, R.; Ladenstein, R. The catalytic reaction and inhibition mechanism of Drosophila alcohol dehydrogenase: observation of an enzyme-bound NAD-ketone adduct at 1.4 A resolution by X-ray crystallography (1999), J. Mol. Biol., 289, 335-355.
[Ryzewski 1977] Ryzewski, C.N.; Pietruszko, R. Horse liver alcohol dehydrogenase SS: purification and characterization of the homogenous isoenzyme (1977), Arch. Biochem. Biophys., 183, 73-82.
[Winberg 1994] Winberg, J.O.; McKinley-McKee, J.S. Drosophila melanogaster alcohol dehydrogenase: product-inhibition studies (1994), Biochem. J., 301, 901-909.
[Hoshino 1985] Hoshino, T.; Ishigura, I.; Ohta, Y. Rabbit liver alcohol dehydrogenase: purification and properties (1985), J. Biochem., 97, 1163-1172.
[Kedishvili 1995] Kedishvili, N.Y.; Bosron, W.F.; Stone, C.L.; Hurley, T.D.; Peggs, C.F.; Thomasson, H.R.; Popov, K.M.; Carr, L.G.; Edenberg, H.J.; Li, T.K. Expression and kinetic characterization of recombinant human stomach alcohol dehydrogenase. Active-site amino acid sequence explains substrate specificity copared with liver isozymes (1995), J. Biol. Chem., 270, 3625-3630.
[Plapp 1986] Plapp, B.V.; Sogin, D.C.; Dworschack, R.T.; Bohlken, D.P.; Woenckhaus, C. Kinetics of native and modified liver alcohol dehydrogenase with coenzyme analogues: isomerization of enzyme-nicotinamide adenine dinucleotide complex (1986), Biochemistry, 25, 5396-5402.
[Bauermeister 1978] Bauermeister, A.; Sargent, J. Purification and properties of an alcohol dehydrogenase from the liver and intestinal caecum of rainbow trout (Salmo gairdnerii) (1978), Biochem. Soc. Trans., 6, 222-224.
[Winberg 1986] Winberg, J.O.; Hovik, R.; McKinley-McKee, J.S.; Juan, E.; Gonzalez-Duarte, R. Biochemical properties of alcohol dehydrogenase from Drosophila lebanonensis (1986), Biochem. J., 235, 481-490.
[Juan 1981] Juan, E.; Gonzalez-Duarte, R. Determination of some biochemical and structural features of alcohol dehydrogenases from Drosophila simulans and Drosophila virilis. Comparison of their properties with the Drosophila melanogaster Adhs enzyme (1981), Biochem. J., 195, 61-69.
[Lee 1982] Lee, C.Y. Alcohol dehydrogenase from Drosophila melanogaster (1982), Methods Enzymol., 89, 445-450.
[Rella 1987] Rella, R.; Raia, C.A.; Pensa, M.; Pisani, F.M.; Gambacorta, A.; de Rosa, M.; Rossi, M. A novel archaebacterial NAD+-dependent alcohol dehydrogenase. Purification and properties (1987), Eur. J. Biochem., 167, 475-479.
[Wills 1981] Wills, C.; Kratofil, P.; Londo, D.; Martin, T. Characterization of the two alcohol dehydrogenases of Zymomonas mobilis (1981), Arch. Biochem. Biophys., 210, 775-785.
[Kinoshita 1985] Kinoshita, S.; Kakizono, T.; Kadota, K.; Das, K.; Taguchi, H. Purification of two alcohol dehydrogenases from Zymomonas mobilis and their properties (1985), Appl. Microbiol. Biotechnol., 22, 249-254.
[Grondal 1983] Grondal, E.J.M.; Betz, A.; Kreuzberg, K. Partial purification and properties of alcohol dehydrogenase from unicellular green alga Chlamydomonas moewusii (1983), Phytochemistry, 22, 1695-1699.
[Tihanyi 1989] Tihanyi, K.; Talbot, B.; Brzezinski, R.; Thirion, J.P. Purification and characterization of alcohol dehydrogenase from soybean (1989), Phytochemistry, 28, 1335-1338.
[Liang 1990] Liang, Z.Q.; Hayase, F.; Nishimura, T.; Kato, H. Purification and characterization of NAD-dependent alcohol dehydrogenase and NADH-dependent 2-oxoaldehyde reductase from parsley (1990), Agric. Biol. Chem., 54, 1717-1719.
[Hatanaka 1972] Hatanaka, A.; Harada, T. Purification and properties of alcohol dehydrogenase from tea seeds (1972), Agric. Biol. Chem., 36, 2033-2035.
[Lai 1982] Lai, Y.K.; Chandlee, J.M.; Scandalios, J.G. Purification and characterization of three non-allelic alcohol dehydrogenase isoenzymes in maize (1982), Biochim. Biophys. Acta, 706, 9-18.
[Langston 1980] Langston, P.J.; Pace, C.N.; Hart, G.E. Wheat alcohol dehydrogenase iszymes. Purification, characterization, and gene expression (1980), Plant Physiol., 65, 518-522.
[Langston 1979] Langston, P.J.; Hart, G.E.; Pace, C.N. Purification and partial characterization of alcohol dehydrogenase from wheat (1979), Arch. Biochem. Biophys., 196, 611-618.
[Creaser 1985] Creaser, E.H.; Porter, R.L.; Britt, K.A.; Pateman, J.A.; Doy, C.H. Purification and preliminary characterization of alcohol dehydrogenase from Aspergillus nidulans (1985), Biochem. J., 225, 449-454.
[Morosoli 1974] Morosoli, R.; Begin-Heick, N. The partial purification and characterization of cytosol alcohol dehydrogenase from Astasia (1974), Biochem. J., 141, 469-475.
[Rudge 1986] Rudge, J.; Bickerstaff, G.F. Purification and properties of an alcohol dehydrogenase from Sporotrichum pulverulentum (1986), Enzyme Microb. Technol., 8, 120-124.
[Indrati 1992] Indrati, R.; Ohita, Y. Purification and properties of alcohol dehydrogenase from a mutant strain of Candida guilliermondii (1992), Can. J. Microbiol., 38, 953-957.
[Drewke 1988] Drewke, C.; Ciriacy, M. Overexpression, purification and properties of alcohol dehydrogenase IV from Saccharomyces cerevisiae (1988), Biochim. Biophys. Acta, 950, 54-60.
[Yamazaki 1984] Yamazaki, Y.; Maeda, H.; Satoh, A.; Hiromi, K. A kinetic study on the binding of monomeric and polymeric derivatives of NAD+ to yeast alcohol dehydrogenase (1984), J. Biochem., 95, 109-115.
[Dickinson 1973] Dickinson, F.M.; Monger, G.P. A study of the kinetics and mechanism of yeast alcohol dehydrogenase with a variety of substrates (1973), Biochem. J., 131, 261-270.
[Weinhold 1995] Weinhold, E.G.; Benner, S.A. Engineering yeast alcohol dehydrogenase. Replacing Trp54 by Leu broadens substrate specificity (1995), Protein Eng., 8, 457-461.
[Yin 1990] Yin, S.J.; Wang, M.F.; Liao, C.S.; Chen, C.M.; Wu, C.W. Identification of a human stomach alcohol dehydrogenase with distinctive kinetic properties (1990), Biochem. Int., 22, 829-835.
[Osterman 1993] Osterman, J.C.; Chiang, Y.; Markwell, J. Characterization of mutation-induced changes in the maize (Zea mays L.) ADH1-1S1108 alcohol dehydrogenase (1993), Biochem. Genet., 31, 497-506.
[Hensgens 1993] Hensgens, C.M.H.; Vonck, J.; van Beeumen, J.; Bruggen, E.F.J.; Hansen, T.A. Purification and characterization of an oxygen-labile, NAD-dependent alcohol dehydrogenase from Desulfovibrio gigas (1993), J. Bacteriol., 175, 2859-2863.
[Stroemberg 2002] Stroemberg, P.; Svensson, S.; Hedberg, J.J.; Nordling, E.; Hoog, J.O. Identification and characterisation of two allelic forms of human alcohol dehydrogenase 2 (2002), Cell. Mol. Life Sci., 59, 552-559.
[Leskovac 2002] Leskovac, V.; Trivic, S.; Pericin, D. The three zinc-containing alcohol dehydrogenases from bakers' yeast, Saccharomyces cerevisiae (2002), FEMS Yeast Res., 2, 481-494.
[Shim 2003] Shim, E.J.; Jeon, S.H.; Kong, K.H. Overexpression, purification, and biochemical characterization of the thermostable NAD-dependent alcohol dehydrogenase from Bacillus stearothermophilus (2003), J. Microbiol. Biotechnol., 13, 738-744.
[Levin 2004] Levin, I.; Meiri, G.; Peretz, M.; Burstein, Y.; Frolow, F. The ternary complex of Pseudomonas aeruginosa alcohol dehydrogenase with NADH and ethylene glycol (2004), Protein Sci., 13, 1547-1556.
[Inoue 2005] Inoue, K.; Makino, Y.; Itoh, N. Purification and characterization of a novel alcohol dehydrogenase from Leifsonia sp. strain S749: a promising biocatalyst for an asymmetric hydrogen transfer bioreduction (2005), Appl. Environ. Microbiol., 71, 3633-3641.
[Machielsen 2006] Machielsen, R.; Uria, A.R.; Kengen, S.W.; van der Oost, J. Production and characterization of a thermostable alcohol dehydrogenase that belongs to the aldo-keto reductase uperfamily (2006), Appl. Environ. Microbiol., 72, 233-238.
[Hirano 2005] Hirano, J.; Miyamoto, K.; Ohta, H. Purification and characterization of the alcohol dehydrogenase with a broad substrate specificity originated from 2-phenylethanol-assimilating Brevibacterium sp. KU 1309 (2005), J. Biosci. Bioeng., 100, 318-322.
[Tasaki 2006] Tasaki, Y.; Yoshikawa, H.; Tamura, H. Isolation and characterization of an alcohol dehydrogenase gene from the octylphenol polyethoxylate degrader Pseudomonas putida S-5 (2006), Biosci. Biotechnol. Biochem., 70, 1855-1863.
[Hoellrigl 2007] Hoellrigl, V.; Otto, K.; Schmid, A. Electroenzymatic asymmetric reduction of rac-3-methylcyclohexanone to (1S,3S)-3-methylcyclohexanol in organic/aqueous media catalyzed by a thermophilic alcohol dehydrogenase (2007), Adv. Synth. Catal., 349, 1337-1340.
[Pennacchio 2008] Pennacchio, A.; Pucci, B.; Secundo, F.; La Cara, F.; Rossi, M.; Raia, C.A. Purification and characterization of a novel recombinant highly enantioselective short-chain NAD(H)-dependent alcohol dehydrogenase from Thermus thermophilus (2008), Appl. Environ. Microbiol., 74, 3949-3958.
[Li 2008] Li, G.Y.; Huang, K.L.; Jiang, Y.R.; Yang, D.L.; Ding, P. Preparation and characterization of Saccharomyces cerevisiae alcohol dehydrogenase immobilized on magnetic nanoparticles (2008), Int. J. Biol. Macromol., 42, 405-412.
[Yamada-Onodera 2007] Yamada-Onodera, K.; Fukui, M.; Tani, Y. Purification and characterization of alcohol dehydrogenase reducing N-benzyl-3-pyrrolidinone from Geotrichum capitatum (2007), J. Biosci. Bioeng., 103, 174-178.
[Kizaki 2008] Kizaki, N.; Yasohara, Y.; Nagashima, N.; Hasegawa, J. Characterization of novel alcohol dehydrogenase of Devosia riboflavina involved in stereoselective reduction of 3-pyrrolidinone derivatives (2008), J. Mol. Catal. B, 51, 73-80.
[Jelski 2008c] Jelski, W.; Szmitkowski, M. Alcohol dehydrogenase (ADH) and aldehyde dehydrogenase (ALDH) in the cancer diseases (2008), Clin. Chim. Acta, 395, 1-5.
[Hoellrigl 2008] Hoellrigl, V.; Hollmann, F.; Kleeb, A.C.; Buehler, K.; Schmid, A. TADH, the thermostable alcohol dehydrogenase from Thermus sp. ATN1: a versatile new biocatalyst for organic synthesis (2008), Appl. Microbiol. Biotechnol., 81, 263-273.
[Cea 2009] Cea, G.; Wilson, L.; Bolivar, J.; Markovits, A.; Illanes, A. Effect of chain length on the activity of free and immobilized alcohol dehydrogenase towards aliphatic alcohols (2009), Enzyme Microb. Technol., 44, 135-138.
[Pennacchio 2009] Pennacchio, A.; Esposito, L.; Zagari, A.; Rossi, M.; Raia, C.A. Role of Tryptophan 95 in substrate specificity and structural stability of Sulfolobus solfataricus alcohol dehydrogenase (2009), Extremophiles, 13, 751-761.
[Pennacchio 2013a] Pennacchio, A.; Sannino, V.; Sorrentino, G.; Rossi, M.; Raia, C.A.; Esposito, L. Biochemical and structural characterization of recombinant short-chain NAD(H)-dependent dehydrogenase/reductase from Sulfolobus acidocaldarius highly enantioselective on diaryl diketone benzil (2013), Appl. Microbiol. Biotechnol., 97, 3949-3964.
[Muralidharan 1986] Muralidharan, F.N.; Muralidharan, V.B. Characterization of phytol-phytanate conversion activity in rat liver (1986), Biochim. Biophys. Acta, 883, 54-62.
[Kawano 2011] Kawano, S.; Yano, M.; Hasegawa, J.; Yasohara, Y. Purification and characterization of an NADH-dependent alcohol dehydrogenase from Candida maris for the synthesis of optically active 1-(pyridyl)ethanol derivatives (2011), Biosci. Biotechnol. Biochem., 75, 1055-1060.
[Zhou 2013] Zhou, S.; Zhang, S.C.; Lai, D.Y.; Zhang, S.L.; Chen, Z.M. Biocatalytic characterization of a short-chain alcohol dehydrogenase with broad substrate specificity from thermophilic Carboxydothermus hydrogenoformans (2013), Biotechnol. Lett., 35, 359-365.
[Giersberg 2012] Giersberg, M.; Degelmann, A.; Bode, R.; Piontek, M.; Kunze, G. Production of a thermostable alcohol dehydrogenase from Rhodococcus ruber in three different yeast species using the Xplor2 transformation/expression platform (2012), J. Ind. Microbiol. Biotechnol., 39, 1385-1396.
[Hirakawa 2004] Hirakawa, H.; Kamiya, N.; Kawarabayashi, Y.; Nagamune, T. Properties of an alcohol dehydrogenase from the hyperthermophilic archaeon Aeropyrum pernix K1 (2004), J. Biosci. Bioeng., 97, 202-206.
[Ying 2014] Ying, X.; Wang, Y.; Xiong, B.; Wu, T.; Xie, L.; Yu, M.; Wang, Z. Characterization of an allylic/benzyl alcohol dehydrogenase from Yokenella sp. strain WZY002, an organism potentially useful for the synthesis of alpha,beta-unsaturated alcohols from allylic aldehydes and ketones (2014), Appl. Environ. Microbiol., 80, 2399-2409.
[Kontani 2014] Kontani, A.; Masuda, M.; Matsumura, H.; Nakamura, N.; Yohda, M.; Ohno, H. A bioanode using thermostable alcohol dehydrogenase for an ethanol biofuel cell operating at high temperatures (2014), Electroanalysis, 26, 682-686.
[Guagliardi 1996] Guagliardi, A.; Martino, M.; Iaccarino, I.; De Rosa, M.; Rossi, M.; Bartolucci, S. Purification and characterization of the alcohol dehydrogenase from a novel strain of Bacillus stearothermophilus growing at 70°C (1996), Int. J. Biochem. Cell Biol., 28, 239-246.
[Pennacchio 2010b] Pennacchio, A.; Giordano, A.; Esposito, L.; Langella, E.; Rossi, M.; Raia, C.A. Insight into the stereospecificity of short-chain thermus thermophilus alcohol dehydrogenase showing pro-S hydride transfer and prelog enantioselectivity (2010), Protein Pept. Lett., 17, 437-443.
[Takeda 2014] Takeda, M.; Anamizu, S.; Motomatsu, S.; Chen, X.; Thapa Chhetri, R. Identification and characterization of a mycobacterial NAD+-dependent alcohol dehydrogenase with superior reduction of diacetyl to (S)-acetoin (2014), Biosci. Biotechnol. Biochem., 78, 1879-1886.
[Hong 2015] Hong, S.H.; Ngo, H.P.; Kang, L.W.; Oh, D.K. Characterization of alcohol dehydrogenase from Kangiella koreensis and its application to production of all-trans-retinol (2015), Biotechnol. Lett., 37, 849-856.
[Malver 2014] Malver, O.; Sebastian, M.J.; Oppenheimer, N.J. Alteration in substrate specificity of horse liver alcohol dehydrogenase by an acyclic nicotinamide analog of NAD(+) (2014), DNA Repair, 23, 95-100.
[Borzecka 2013] Borzecka, W.; Lavandera, I.; Gotor, V. Synthesis of enantiopure fluorohydrins using alcohol dehydrogenases at high substrate concentrations (2013), J. Org. Chem., 78, 7312-7317.
[Cheng 2013] Cheng, F.; Hu, T.; An, Y.; Huang, J.; Xu, Y. Purification and enzymatic characterization of alcohol dehydrogenase from Arabidopsis thaliana (2013), Protein Expr. Purif., 90, 74-77.
[Wang 2017] Wang, H.; Xiao, D.; Zhou, C.; Wang, L.; Wu, L.; Lu, Y.; Xiang, Q.; Zhao, K.; Li, X.; Ma, M. YLL056C from Saccharomyces cerevisiae encodes a novel protein with aldehyde reductase activity (2017), Appl. Microbiol. Biotechnol., 101, 4507-4520.
[Ashraf 2017a] Ashraf, R.; Rashid, N.; Kanai, T.; Imanaka, T.; Akhtar, M. Pcal_1311, an alcohol dehydrogenase homologue from Pyrobaculum calidifontis, displays NADH-dependent high aldehyde reductase activity (2017), Extremophiles, 21, 1101-1110.
[Tsuji 2016b] Tsuji, K.; Yoon, K.S.; Ogo, S. Biochemical characterization of a bifunctional acetaldehyde-alcohol dehydrogenase purified from a facultative anaerobic bacterium Citrobacter sp. S-77 (2016), J. Biosci. Bioeng., 121, 253-258 .
[Haghighi 2020] Haghighi, O.; Moradi, M. In silico study of the structure and ligand interactions of alcohol dehydrogenase from cyanobacterium Synechocystis sp. PCC 6803 as a key enzyme for biofuel production (2020), Appl. Biochem. Biotechnol., 192, 1346-1367 .
[Kamenskikh 2018] Kamenskikh, K.; Vekshin, N. Reactions of NADH oxidation by tetrazolium and ubiquinone catalyzed by yeast alcohol dehydrogenase (2018), Appl. Biochem. Microbiol., 54, 316-319 .
[Guntupalli 2021] Guntupalli, S.R.; Li, Z.; Chang, L.; Plapp, B.V.; Subramanian, R. Cryo-electron microscopy structures of yeast alcohol dehydrogenase (2021), Biochemistry, 60, 663-677 .
[Dumont 2018] Dumont, S.; Bykova, N.V.; Khaou, A.; Besserour, Y.; Dorval, M.; Rivoal, J. Arabidopsis thaliana alcohol dehydrogenase is differently affected by several redox modifications (2018), PLoS ONE, 13, e0204530 .
[Shah 2018] Shah, S.; Agera, R.; Sharma, P.; Sunder, A.; Bajwa, H.; James, H.; Gaikaiwari, R.; Wangikar, P. Development of biotransformation process for asymmetric reduction with novel anti-Prelog NADH-dependent alcohol dehydrogenases (2018), Process Biochem., 70, 71-78 .
[Ashraf 2017b] Ashraf, R.; Rashid, N.; Basheer, S.; Aziz, I.; Akhtar, M. Glutathione-dependent formaldehyde dehydrogenase homolog from Bacillus subtilis strain R5 is a propanol-preferring alcohol dehydrogenase (2017), Biochemistry, 82, 13-23 .
[Guo 2019] Guo, X.; Feng, Y.; Wang, X.; Liu, Y.; Liu, W.; Li, Q.; Wang, J.; Xue, S.; Zhao, Z.K. Characterization of the substrate scope of an alcohol dehydrogenase commonly used as methanol dehydrogenase (2019), Bioorg. Med. Chem. Lett., 29, 1446-1449 .
[Ouyang 2021] Ouyang, Y.; Li, Q.; Kuang, X.; Wang, H.; Wu, J.; Ayepa, E.; Chen, H.; Abrha, G.; Zhang, Z.; Li, X.; Ma, M. YMR152W from Saccharomyces cerevisiae encoding a novel aldehyde reductase for detoxification of aldehydes derived from lignocellulosic biomass (2021), J. Biosci. Bioeng., 131, 39-46 .
[Liu 2009] Liu, X.; Dong, Y.; Zhang, J.; Zhang, A.; Wang, L.; Feng, L. Two novel metal-independent long-chain alkyl alcohol dehydrogenases from Geobacillus thermodenitrificans NG80-2 (2009), Microbiology, 155, 2078-2085 .